Organism: Oryza sativa

Steps (the source gives no order; links and order are inferred where one step's product is used by another):

(1) Expression of MADS29
qRT-PCR analysis of IAA treated ovaries (detached from flower) suggested that the OsMADS29 expression is induce by auxin treatment in rice (Yin et al., 2012).
MADS29 gene (LOC4328443) → MADS29
Takes place in: nucleoplasm
Evidence (PubMed): 22408076
Leads to: step 2

(2) Expression of disease resistance RGA4 protein
MADS29 stimulates NBS-LRR proteins to trigger programmed cell death (PCD) through directly binding their promoters, implying that plant NBS-LRR proteins are also associated with developmental PCD.
Disease resistance RGA4 gene (LOC4338629) [nucleoplasm] → Disease resistance protein RGA4 (Os05g0380300) [plasma membrane]
Activated by: MADS29 [nucleoplasm]
Evidence (PubMed): 22408076

(3) Expression of Cys protease
Expression of Cys protease is significantly downregulated under suppressed MADS29 expression. The altered expression of Cys protease is consistent with the higher expression of MADS29 in the early stages of seed development. Thus, Cys protease is a possible target of MADS29 for the regulation of nucellar projection degradation and early seed development in rice (yin et al., 2012).
Cys proteases gene (LOC4330517) [nucleoplasm] → Cys proteases (Os02g0715000) [endoplasmic reticulum lumen]
Evidence (PubMed): 22408076

(4) Expression of NBS-LRR disease resistance protein
MADS29 stimulates NBS-LRR proteins to trigger programmed cell death (PCD) through directly binding their promoters, implying that plant NBS-LRR proteins are also associated with developmental PCD.
NBS-LRR Disease resistance gene (LOC9268881) [nucleoplasm] → NBS-LRR Disease resistance protein (Os06g0287700) [plasma membrane]
Evidence (PubMed): 22408076

Participating genes (sub-pathways included) (8): LOC4328443, LOC4330517, LOC4338629, LOC9268881, MADS29, Os02g0715000, Os05g0380300, Os06g0287700

Pathway: Maternal tissue PCD
Plant Reactome R-OSA-9623513; GO: programmed cell death (GO:0012501)

Parent pathway: Endosperm morphogenesis
Child pathways:
- Nucellus and nucellar projection degradation

Degradation of nucellus is required to facilitate the nutrient supply to young embryo and endoperm during early endosperm development (Zhou et al., 2013) . OsMADS29 is preferentially expressed in nucellus and nucellar projections and promotes degradation of maternal tissues by regulating expression of cystein protease and NBS-LRR proteins(Yin et al., 2012). OsMADS29 is induced by auxin in early endosperm development (Yin et al., 2012; Zhou et al., 2013).
Evidence (PubMed): 22408076, 23582455